Organism: Homo sapiens
Source: DisGeNet, disease

Members (20):
1. AAAS, ABCD1, AIRE, CDKN1C, CYP11A1, CYP17A1, CYP21A2, HSD3B2, MC2R, MCM4, MRAP, NNT, NR0B1, NR5A1, POMC, SAMD9, SGPL1, STAR, TBX19, TXNRD2

Category: X-linked Adrenal Hypoplasia